Organism: Mus musculus
Source: CORUM 5.0

Subunits:
1. Rsph1
2. Rsph3b
3. Rsph6a
4. Rsph9

Complex: Rsph1-Rsph3b-Rsph6a-Rsph9 complex